Automatic matches of the figure's words to Homo sapiens gene names (unchecked): ATF6, EIF2A, XBP1, ATF4

Caption: The unfolded protein response (UPR).Under normal conditions PERK, IRE1, and ATF6α are sequestered in an inactive state in the ER via their associations with BiP. BiP dissociates from the ER stress transducers in the presence of high levels of unfolded or misfolded proteins, leading to the UPR activation. The PERK pathway: Following BiP dissociation PERK becomes active through oligomerization and autophosphorylation. p-PERK then phosphorylates eIF2α which reduces ER load by decreasing global protein synthesis. p-eIF2α also preferentially stimulates the translation of ATF4, which enhances the expression of cytoprotective genes, autophagy-related genes, and ERAD-related genes. The IRE1 pathway: IRE1 becomes active after BiP dissociation through oligomerization and autophosphorylation. p-IRE1 splices XBP1 mRNA to generate sXBP1, a transcription factor that stimulates the expression of chaperones and genes involved in ER expansion, ERAD, autophagy, and cytoprotection. p-IRE1 also reduces ER load through the degradation of mRNA via RIDD. The ATF6α pathway: After BiP dissociation ATF6α transits to the Golgi complex where it is cleaved by the proteases S1P and S2P. cATF6α then migrates to the nucleus where is stimulates the expression of chaperons, autophagy-related genes, ERAD-related genes, and cytoprotective genes. “ ↑ ”: Increase; “ ↓ ”: decrease; ATF4: activating transcription factor 4; ATF6α: activating transcription factor 6α; BiP: immunoglobulin heavy chain binding protein; cATF6α: cleaved activating transcription factor 6α; eIF2α: α subunit of eukaryotic translation initiation factor 2; ER: endoplasmic reticulum; ERAD: endoplasmic reticulum-associated degradation; IRE1: inositol-requiring enzyme 1; p-eIF2α: phosphorylated α subunit of eukaryotic translation initiation factor 2; PERK: pancreatic endoplasmic reticulum kinase; p-IRE1: phosphorylated inositol-requiring enzyme 1; p-PERK: phosphorylated pancreatic endoplasmic reticulum kinase; RIDD: regulated IREI-dependent decay; SIP: Site-1 protease; S2P: Site-2 protease; sXBP1: spliced XBP1; XBP1: X-box binding protein 1.
Paper: Unfolded protein response in myelin disorders. Wensheng Lin, et al. Neural Regen Res. 2020 Apr;15(4):636-645. PMC6975143, Figure 1
Pathway figure: Unfolded protein response (UPR).Under normal conditions PERK, IRE1, and ATF6A are sequestered in an inactive state in the ER via their associations with BiP
